Pathway figure: Contribution of ROS and metabolic status to neonatal and adult CD8+ T cell activation
Paper: Contribution of ROS and metabolic status to neonatal and adult CD8+ T cell activation. José Antonio Sánchez-Villanueva, et al. PLoS One. 2019;14(12):e0226388. PMC6913967, Fig 3
Possible Homo sapiens genes, matched automatically to the figure's text: LCK, CBLB, LAT, PTEN, FOS, FAS

Caption: The model was designed to study the interaction between the redox state and cellular metabolism and its influence on the activation of human CD8+ T lymphocytes. The nodes can be divided into three main categories: mitochondrial nodes (upper left), TCR signaling nodes (upper right), cytosol component nodes (center right and bottom right). A color code further denotes the type of node: green (input), gray (metabolic pathway), pink (ROS or ROS source), yellow (redox sensitive), magenta (output) and purple (phenotype). Elliptical shapes denote Boolean nodes (taking the values 0 or 1), while rectangular shapes denote multilevel (ternary) nodes (taking the values 0, 1 or 2). The arcs connecting the nodes represent positive (green) or negative (red) regulatory influences. In the case of multilevel regulatory nodes, the thresholds required for the activation of the different target nodes can be found in the model available online (http://ginsim.org/node/229).
